Apoptosis-inducing factor 3 (gene AIFM3, UniProt Q96NN9, HMDBP08262, locus 22q11.21); also called Apoptosis-inducing factor-like protein

Organism: Homo sapiens
EC: 1.-.-.-
Location: Mitochondrion
General function: Involved in oxidoreductase activity
Specific function: Induces apoptosis through a caspase dependent pathway. Reduces mitochondrial membrane potential
Domains: Pyr_redox (PF00070), Pyr_redox_2 (PF07992), Rieske (PF00355)

Associated metabolites
FAD

Gene Ontology
Component: cell part; intracellular part; cytoplasm
Function: fad or fadh2 binding; metal cluster binding; iron-sulfur cluster binding; 2 iron, 2 sulfur cluster binding; adenyl nucleotide binding; binding; catalytic activity; nucleoside binding; purine nucleoside binding; oxidoreductase activity
Process: oxidation reduction; cellular process; metabolic process; cell redox homeostasis; cellular homeostasis

References
PMID 14702039, PMID 15489334, PMID 10591208, PMID 15461802, PMID 15764604